orientin and isoorientin biosynthesis I

Organisms with evidence: Oryza sativa, Oryza sativa
Source: PlantCyc 17.0

Identifier: PWY-7188
Pathway class: Flavone Biosynthesis
Linked pathways: (2S)-eriodictyol -> luteolin biosynthesis
Expected taxonomic range: Viridiplantae
References: PMID 17404902, 1824129, 16651765, 12026171, 11172671, 20647377, 19411659, 16494903

Summary:
C-glycosides are widespread in the plant kingdom and have been shown to occur in at least 20 families of angiosperms. Moreover, they have also been found in insects and microbes [PMID 17404902] and are attributed to a broad range of biological activities. They act as antioxidants [PMID 1824129], show antimicrobial activity [PMID 16651765], facilitate mycorrhizal symbioses [PMID 12026171], screen and protect from UV and are valuable agents in preventing lipoprotein oxidation and cancer development [PMID 11172671] in humans. C-glycosideflavonoids represent the largest group of C-glycosides and are especially dominant in cereals such as maize, wheat and rice [PMID 17404902]. The special attachment of the aglycone directly to the C1 of the pyranose ring of a sugar confers high structural stability to the C-glycosides which even withstand acidic treatment. The pathway has been shown to proceed via 2-hydroxyflavanone precursors. This first committed reaction of the pathway is catalyzed by a flavanone 2-hydroxylase which hydoxylates the corresponding flavanones [PMID 20647377]. The C-glycosyltransferase only acts on the open form of the 2-hydroxyflavanones, i.e. dibenzoylmethane tautomers which are subsequently glycosylated in either the 6C or 8C position of the A ring [PMID 19411659]. In vitro experiments showed that upon acidic treatment the 2-hydroxyflavanone glucosides were dehydrated to the corresponding flavones forming a mixture of 6C and 8C-glycosylflavones. However, in planta experiments demonstrated the existence of a C-glycosylflavanone dehydratase which preferentially catalyzed the formation of 6C-glycosylflavones [PMID 19411659]. C-glycosylflavones extracted from rice revealed a pattern of β-D-glucose attached to 6C and β-D-arabinopyranose attached to 8C of the A-ring whereas in wheat the pattern was β-D-glucose in 6C and β-D-xylopyranose in the 8C position [PMID 16494903]. To date the characterized C-glycosyltransferases only act on UDP-α-D-glucose in vitro [PMID 19411659] and the question whether or not one or more C-glycosyltransferases are involved in the pathway remains to be shown. Besides orientin and isoorientin various other C-glycosylflavones in cereals are produced from either (2S)-naringenin (see C-glycosylflavone biosynthesis I) or (2S)-pinocembrin (see C-glycosylflavone biosynthesis III).

Steps:
1. (2S)-eriodictyol + a reduced [NADPH-hemoprotein reductase] + dioxygen + H+ => 2-hydroxyeriodictyol + an oxidized [NADPH-hemoprotein reductase] + H2O (EC 1.14.14.162; RXN-14077)
   enzyme: eriodictyol 2-hydroxylase [Oryza sativa], encoded by CYP93G2; evidence: PMID 20647377. Note: The P450 monoxygenase CYP93G2 was analyzed by recombinant enzyme assays and with transgenic arabidopsis and in a CYP93G2 T-DNA insertion mutant rice. The expressed protein is closely related to Sorghum CYP93G3 with 69.7% sequence identity, has 518 amino acids with a signature sequences of a pro hinge region, an oxygen-binding pocket and a heme-binding motif of P450 enzymes.
2. 2-hydroxyeriodictyol <=> 1-(3,4-dihydroxyphenyl)-3-(2,4,6-trihydroxyphenyl)propane-1,3-dione + H+ (RXN-14078; spontaneous)
3. UDP-α-D-glucose + 1-(3,4-dihydroxyphenyl)-3-(2,4,6-trihydroxyphenyl)propane-1,3-dione => 1-(3,4-dihydroxyphenyl)-3-(3-C-glucosyl-2,4,6-trihydroxyphenyl)propane-1,3-dione + UDP + H+ (EC 2.4.1.360; RXN-14079)
   enzyme: 1-(3,4-dihydroxyphenyl)-3-(2,4,6-trihydroxyphenyl)propane-1,3-dione 3-C-glucosyltransferase [Fagopyrum esculentum], encoded by UGT708C1. Note: The enzymatic activity to C-glucosylate 2-hydroxyflavanones in 6C and 8C position of the A-ring was detected in crude enzyme extracts of Fagopyrum esculentum. The protein was partially purified and biochemically characterized. The C-glycosyl glucosyltransferase was shown to catalyze the formation of 6C-glucosyl-2-hydroxynaringenin and 8C-glucosyl-2-hydroxynaringenin from the respective 2-hydroxylated naringenin precursors. It also carried out the 6C- and 8C-glucosylation of 2,5,7-trihydroxyflavanone (open tautomeric form) to generate 6C-glucosyl-2,5,7-trihydroxyflavanone and 8C-glucosyl-2,5,7-trihydroxyflavanone, respectively.
   enzyme: eriodictyol dibenzoylmethane tautomer 8C-glucosyltransferase [Oryza sativa], encoded by CGT; evidence: PMID 19411659. Note: A protein fraction from rice tissues with C-glycosyltransferase activity was chromatographically purified, and sequenced. The protein sequence was blasted against the rice genome and the corresponding gene isolated and cloned. The gene named OsCGT belongs to the O-glycosyltransferase family, but specifically C-glycosylates and has negligible O-glycosyltransferase activity.
   enzyme: eriodictyol dibenzoylmethane tautomer 6C-glucosyltransferase [Oryza sativa], encoded by CGT; evidence: PMID 19411659. Note: A protein fraction from rice tissues with C-glycosyltransferase activity was chromatographically purified, and sequenced. The protein sequence was blasted against the rice genome and the corresponding gene isolated and cloned. The gene named OsCGT belongs to the O-glycosyltransferase family, but specifically C-glycosylates and has negligible O-glycosyltransferase activity.
4. 1-(3,4-dihydroxyphenyl)-3-(3-C-glucosyl-2,4,6-trihydroxyphenyl)propane-1,3-dione => orientin + H2O (EC 4.2.1; RXN-14082)
   no enzyme is linked to this step in the database
5. 1-(3,4-dihydroxyphenyl)-3-(3-C-glucosyl-2,4,6-trihydroxyphenyl)propane-1,3-dione => isoorientin + H2O (EC 4.2.1; RXN-14081)
   enzyme: 2-hydroxyeriodictyol 6C-glucoside dehydratase [Oryza sativa], gene not recorded; evidence: PMID 19411659. Note: A protein activity that converts 2-hydroxyflavanone-C-glucosides to their corresponding 6C-glucosides. It is 2-hydroxyflavanone-C-glucoside dehydratase which is also present in etiolated wheat seedlings, another species that accumulates 6C-glucosides. This enzyme is necessary for the completion of flavone-C-glycoside biosynthesis.
   follows step 3

Genes (3): CYP93G2, UGT708C1, CGT
